L-glutamate biosynthesis via GLT pathway in Medicago sativa (Alfalfa)

Class: Amino-acid biosynthesis

Sub-pathway: L-glutamate from 2-oxoglutarate and L-glutamine (NAD(+) route)
Step 1 of 1: Glutamate synthase [NADH], amyloplastic, UniProt Q03460, EC 1.4.1.14
  2 L-glutamate + NAD(+) = L-glutamine + 2-oxoglutarate + NADH + H(+) [RHEA:13753] PMID:16666762
  Cofactors: [3Fe-4S] cluster, FAD, FMN
  Regulation: Inhibited by malate, citrate, glutamate, NAD(+) and azaserine, but not by 2-2' dipyridil and N-ethylmaleimide.
  Location: Plastid, amyloplast
  Function: Required for the assimilation of symbiotically fixed nitrogen into amino acids in root nodules.
